Caption: Keratinization pathway is upregulated in LUSC. The Keratinization pathway is the most upregulated pathway according to Reactome analysis with p-value 3.33E−15 and FDR 1.95E−12. The boxes partially highlighted in brown indicate the number of genes identified in the analysis that are associated with each box.
Paper: Lung adenocarcinoma and lung squamous cell carcinoma cancer classification, biomarker identification, and gene expression analysis using overlapping feature selection methods. Joe W. Chen, et al. Sci Rep. 2021;11:13323. PMC8233431, F7
Pathway figure: Lung adenocarcinoma and lung squamous cell carcinoma cancer classification, biomarker identification, and gene expression analysis using overlapping feature selection methods
